MNXR165305: sucrose-3-isobutanoyl-4-isovaleryl-3;-isovaleroyltransferase

Reaction: 3-methylbutanoyl-CoA (MNXM1363975) + 3-isobutanoyl-4-(3-methylbutanoyl)sucrose (MNXM683056) = 3-isobutanoyl-3',4-di(3-methylbutanoyl)sucrose (MNXM683057) + CoA (MNXM727276)
Mass and charge balanced.
Compounds:
- 3-methylbutanoyl-CoA (MNXM1363975; chebi:57345), C26H40N7O17P3S, charge -4, SMILES CC(C)CC(=O)SCCNC(=O)CCNC(=O)[C@H](O)C(C)(C)COP(=O)([O-])OP(=O)([O-])OC[C@H]1O[C@@H](N2C=NC3=C2N=CN=C3N)[C@H](O)[C@@H]1OP(=O)([O-])[O-]
- 3-isobutanoyl-4-(3-methylbutanoyl)sucrose (MNXM683056; metacycM:CPD-19023), C21H36O13, charge 0, SMILES CC(C)CC(=O)O[C@H]1[C@H](OC(=O)C(C)C)[C@@H](O)[C@@H](O[C@]2(CO)O[C@H](CO)[C@@H](O)[C@@H]2O)O[C@@H]1CO
- 3-isobutanoyl-3',4-di(3-methylbutanoyl)sucrose (MNXM683057; metacycM:CPD-19054), C26H44O14, charge 0, SMILES CC(C)CC(=O)O[C@H]1[C@H](OC(=O)C(C)C)[C@@H](O)[C@@H](O[C@]2(CO)O[C@H](CO)[C@@H](O)[C@@H]2OC(=O)CC(C)C)O[C@@H]1CO
- CoA (MNXM727276; chebi:57287), C21H32N7O16P3S, charge -4, SMILES CC(C)(COP(=O)([O-])OP(=O)([O-])OC[C@H]1O[C@@H](N2C=NC3=C2N=CN=C3N)[C@H](O)[C@@H]1OP(=O)([O-])[O-])[C@@H](O)C(=O)NCCC(=O)NCCS
EC numbers: 2.3.1

The same reaction in each source database:
- MetaCyc RXN18C3-38 (sucrose-3-isobutanoyl-4-isovaleryl-3;-isovaleroyltransferase): 3-isobutanoyl-4-(3-methylbutanoyl)sucrose + 3-methylbutanoyl-CoA => 3-isobutanoyl-3',4-di(3-methylbutanoyl)sucrose + coenzyme A
